MNXR146116: Trans pentaprenyltranstransferase

Reaction: diphosphate (MNXM11) + all-trans-hexaprenyl diphosphate (MNXM726465) = All trans Pentaprenyl diphosphate (MNXM732670) + isopentenyl diphosphate (MNXM83)
Not balanced or not checked.
Compounds:
- diphosphate (MNXM11; chebi:33019), HO7P2, charge -3, SMILES [H]OP(=O)([O-])OP(=O)([O-])[O-]
- all-trans-hexaprenyl diphosphate (MNXM726465; chebi:58179), C30H49O7P2, charge -3, SMILES CC(C)=CCC/C(C)=C/CC/C(C)=C/CC/C(C)=C/CC/C(C)=C/CC/C(C)=C/COP(=O)([O-])OP(=O)([O-])[O-]
- All trans Pentaprenyl diphosphate (MNXM732670; biggM:pendp)
- isopentenyl diphosphate (MNXM83; chebi:128769), C5H9O7P2, charge -3, SMILES C=C(C)CCOP(=O)([O-])OP(=O)([O-])[O-]
EC numbers: 2.5.1.-

The same reaction in each source database:
- BiGG PPTT (Trans pentaprenyltranstransferase): Diphosphate + All trans Hexaprenyl diphosphate C30H49O7P2 = Isopentenyl diphosphate + All trans Pentaprenyl diphosphate C25H41O7P2
- BiGG PPTTm (Trans pentaprenyltranstransferase mitochondrial): All trans Hexaprenyl diphosphate C30H49O7P2 + Diphosphate = Isopentenyl diphosphate + All trans Pentaprenyl diphosphate C25H41O7P2
